betulinate biosynthesis

Organisms with evidence: Vitis vinifera
Source: PlantCyc 17.0

Steps:
1. lupeol + a reduced [NADPH-hemoprotein reductase] + dioxygen => betulin + an oxidized [NADPH-hemoprotein reductase] + H2O (EC 1.14.13; RXN-13497)
   enzyme: lupeol 28-monooxygenase [Medicago truncatula], encoded by CYP716A12; evidence: PMID 22039103. Note: A cytochrome P450-dependent oxidase (CYP716A12) has been identified through gene coexpression analysis in Medicago truncatula with β-amyrin synthase as expressed reference protein. CYP716A12 was tested in in vivo and in vitro experiments with α-amyrin as substrate and found to be a multifunctional enzyme that functions as α-amyrin 28-oxidase. When expressed in insect cells the recombinant microsomes carrying CYP716A12 converted α-amyrin into ursolate, lupeol into betulinate and β-amyrin into oleanolate in vitro. The in vivo coexpression of CYP716A12 in engineered yeast cells together with β-amyrin synthase and CPR (Cyt P450 reductase, a redox partner of CYP) yielded two more intermediates, uvaol and with high probability ursolic aldehyde. Hence, α-amyrin 28-oxidase catalyzed three sequential oxidative steps carrying out enzyme activities as α-amyrin 28-monooxygenase converting α-amyrin to uvaol, uvaol dehydrogenase catalyzing the formation of ursolic aldehyde from uvaol and ursolic aldehyde 28-monooxygenase which finally transforms ursolic aldehyde to ursolate. Furthermore, the in vivo coexpression of CYP716A12 in engineered yeast cells together with β-amyrin synthase and CPR (Cyt P450 reductase, a redox partner of CYP) yielded two more intermediates, betulin and with high probability betulinic aldehyde. Hence, lupeol 28-oxidase catalyzed three sequential oxidative steps carrying out enzyme activities as lupeol 28-monooxygenase converting lupeol to betulin, betulin dehydrogenase catalyzing the formation of betulinic aldehyde from betulin and betulinc aldehyde 28-monooxygenase which finally transforms betulinic aldehyde to betulinate. And finally, the in vivo coexpression of CYP716A12 in engineered yeast cells together with β-amyrin synthase and CPR (Cyt P450 reductase, a redox partner of CYP) yielded two more intermediates, erythrodiol and with high probability oleanolic aldehyde. Hence, β-amyrin 28-oxidase catalyzed three sequential oxidative steps carrying out enzyme activities as β-amyrin 28-monooxygenase converting β-amyrin to erythrodiol, erythrodiol dehydrogenase catalyzing the formation of oleanolic aldehyde from erythrodiol and oleanolic aldehyde 28-monooxygenase which finally transforms oleanolic aldehyde to oleanolate.
   enzyme: lupeol 28-monooxygenase [Vitis vinifera], gene not recorded; evidence: PMID 22039103. Note: A cytochrome P450-dependent oxidase (CYP716A15) has been identified through gene coexpression analysis in Medicago truncatula with β-amyrin synthase as expressed reference protein. Two homologs of the Medicago truncatula CYP716A12, i.e. CYP716A15 and CYP716A17 (75.3 and 75.1% amino acid identities, respectively), have been obtained from the cytochrome P450's listed for Vitis vinifera and tested for lupeol 28-oxidase activity. CYP716A15 was tested in in vivo and in vitro experiments with lupeol as substrate and found to be a multifunctional enzyme that functions as lupeol 28-oxidase. When expressed in insect cells the recombinant microsomes carrying CYP716A15 converted lupeol into betulinate in vitro. The in vivo coexpression of CYP716A12 in engineered yeast cells together with β-amyrin synthase and CPR (Cyt P450 reductase, a redox partner of CYP) yielded two more intermediates, betulin and with high probability betulinic aldehyde. Hence, lupeol 28-oxidase catalyzed three sequential oxidative steps carrying out enzyme activities as lupeol 28-monooxygenase converting lupeol to betulin, betulin dehydrogenase catalyzing the formation of betulinic aldehyde from betulin and betulinc aldehyde 28-monooxygenase which finally transforms betulinic aldehyde to betulinate. CYP716A15 was highly expressed in stem and fruit skin, especially at the young and intermediate stages.
2. betulin + a reduced [NADPH-hemoprotein reductase] + dioxygen => betulinic aldehyde + an oxidized [NADPH-hemoprotein reductase] + H2O (EC 1.14.19; RXN-13498)
   enzyme: betulin dehydrogenase [Medicago truncatula], encoded by CYP716A12; evidence: PMID 22039103. Note: A cytochrome P450-dependent oxidase (CYP716A12) has been identified through gene coexpression analysis in Medicago truncatula with β-amyrin synthase as expressed reference protein. CYP716A12 was tested in in vivo and in vitro experiments with α-amyrin as substrate and found to be a multifunctional enzyme that functions as α-amyrin 28-oxidase. When expressed in insect cells the recombinant microsomes carrying CYP716A12 converted α-amyrin into ursolate, lupeol into betulinate and β-amyrin into oleanolate in vitro. The in vivo coexpression of CYP716A12 in engineered yeast cells together with β-amyrin synthase and CPR (Cyt P450 reductase, a redox partner of CYP) yielded two more intermediates, uvaol and with high probability ursolic aldehyde. Hence, α-amyrin 28-oxidase catalyzed three sequential oxidative steps carrying out enzyme activities as α-amyrin 28-monooxygenase converting α-amyrin to uvaol, uvaol dehydrogenase catalyzing the formation of ursolic aldehyde from uvaol and ursolic aldehyde 28-monooxygenase which finally transforms ursolic aldehyde to ursolate. Furthermore, the in vivo coexpression of CYP716A12 in engineered yeast cells together with β-amyrin synthase and CPR (Cyt P450 reductase, a redox partner of CYP) yielded two more intermediates, betulin and with high probability betulinic aldehyde. Hence, lupeol 28-oxidase catalyzed three sequential oxidative steps carrying out enzyme activities as lupeol 28-monooxygenase converting lupeol to betulin, betulin dehydrogenase catalyzing the formation of betulinic aldehyde from betulin and betulinc aldehyde 28-monooxygenase which finally transforms betulinic aldehyde to betulinate. And finally, the in vivo coexpression of CYP716A12 in engineered yeast cells together with β-amyrin synthase and CPR (Cyt P450 reductase, a redox partner of CYP) yielded two more intermediates, erythrodiol and with high probability oleanolic aldehyde. Hence, β-amyrin 28-oxidase catalyzed three sequential oxidative steps carrying out enzyme activities as β-amyrin 28-monooxygenase converting β-amyrin to erythrodiol, erythrodiol dehydrogenase catalyzing the formation of oleanolic aldehyde from erythrodiol and oleanolic aldehyde 28-monooxygenase which finally transforms oleanolic aldehyde to oleanolate.
   enzyme: betulin dehydrogenase [Vitis vinifera], gene not recorded; evidence: PMID 22039103. Note: A cytochrome P450-dependent oxidase (CYP716A15) has been identified through gene coexpression analysis in Medicago truncatula with β-amyrin synthase as expressed reference protein. Two homologs of the Medicago truncatula CYP716A12, i.e. CYP716A15 and CYP716A17 (75.3 and 75.1% amino acid identities, respectively), have been obtained from the cytochrome P450's listed for Vitis vinifera and tested for lupeol 28-oxidase activity. CYP716A15 was tested in in vivo and in vitro experiments with lupeol as substrate and found to be a multifunctional enzyme that functions as lupeol 28-oxidase. When expressed in insect cells the recombinant microsomes carrying CYP716A15 converted lupeol into betulinate in vitro. The in vivo coexpression of CYP716A12 in engineered yeast cells together with β-amyrin synthase and CPR (Cyt P450 reductase, a redox partner of CYP) yielded two more intermediates, betulin and with high probability betulinic aldehyde. Hence, lupeol 28-oxidase catalyzed three sequential oxidative steps carrying out enzyme activities as lupeol 28-monooxygenase converting lupeol to betulin, betulin dehydrogenase catalyzing the formation of betulinic aldehyde from betulin and betulinc aldehyde 28-monooxygenase which finally transforms betulinic aldehyde to betulinate. CYP716A15 was highly expressed in stem and fruit skin, especially at the young and intermediate stages.
3. betulinic aldehyde + a reduced [NADPH-hemoprotein reductase] + dioxygen => betulinate + an oxidized [NADPH-hemoprotein reductase] + H2O + H+ (EC 1.14.13; RXN-13499)
   enzyme: betulinc aldehyde 28-monooxygenase [Medicago truncatula], encoded by CYP716A12; evidence: PMID 22039103. Note: A cytochrome P450-dependent oxidase (CYP716A12) has been identified through gene coexpression analysis in Medicago truncatula with β-amyrin synthase as expressed reference protein. CYP716A12 was tested in in vivo and in vitro experiments with α-amyrin as substrate and found to be a multifunctional enzyme that functions as α-amyrin 28-oxidase. When expressed in insect cells the recombinant microsomes carrying CYP716A12 converted α-amyrin into ursolate, lupeol into betulinate and β-amyrin into oleanolate in vitro. The in vivo coexpression of CYP716A12 in engineered yeast cells together with β-amyrin synthase and CPR (Cyt P450 reductase, a redox partner of CYP) yielded two more intermediates, uvaol and with high probability ursolic aldehyde. Hence, α-amyrin 28-oxidase catalyzed three sequential oxidative steps carrying out enzyme activities as α-amyrin 28-monooxygenase converting α-amyrin to uvaol, uvaol dehydrogenase catalyzing the formation of ursolic aldehyde from uvaol and ursolic aldehyde 28-monooxygenase which finally transforms ursolic aldehyde to ursolate. Furthermore, the in vivo coexpression of CYP716A12 in engineered yeast cells together with β-amyrin synthase and CPR (Cyt P450 reductase, a redox partner of CYP) yielded two more intermediates, betulin and with high probability betulinic aldehyde. Hence, lupeol 28-oxidase catalyzed three sequential oxidative steps carrying out enzyme activities as lupeol 28-monooxygenase converting lupeol to betulin, betulin dehydrogenase catalyzing the formation of betulinic aldehyde from betulin and betulinc aldehyde 28-monooxygenase which finally transforms betulinic aldehyde to betulinate. And finally, the in vivo coexpression of CYP716A12 in engineered yeast cells together with β-amyrin synthase and CPR (Cyt P450 reductase, a redox partner of CYP) yielded two more intermediates, erythrodiol and with high probability oleanolic aldehyde. Hence, β-amyrin 28-oxidase catalyzed three sequential oxidative steps carrying out enzyme activities as β-amyrin 28-monooxygenase converting β-amyrin to erythrodiol, erythrodiol dehydrogenase catalyzing the formation of oleanolic aldehyde from erythrodiol and oleanolic aldehyde 28-monooxygenase which finally transforms oleanolic aldehyde to oleanolate.
   enzyme: betulinc aldehyde 28-monooxygenase [Vitis vinifera], gene not recorded; evidence: PMID 22039103. Note: A cytochrome P450-dependent oxidase (CYP716A15) has been identified through gene coexpression analysis in Medicago truncatula with β-amyrin synthase as expressed reference protein. Two homologs of the Medicago truncatula CYP716A12, i.e. CYP716A15 and CYP716A17 (75.3 and 75.1% amino acid identities, respectively), have been obtained from the cytochrome P450's listed for Vitis vinifera and tested for lupeol 28-oxidase activity. CYP716A15 was tested in in vivo and in vitro experiments with lupeol as substrate and found to be a multifunctional enzyme that functions as lupeol 28-oxidase. When expressed in insect cells the recombinant microsomes carrying CYP716A15 converted lupeol into betulinate in vitro. The in vivo coexpression of CYP716A12 in engineered yeast cells together with β-amyrin synthase and CPR (Cyt P450 reductase, a redox partner of CYP) yielded two more intermediates, betulin and with high probability betulinic aldehyde. Hence, lupeol 28-oxidase catalyzed three sequential oxidative steps carrying out enzyme activities as lupeol 28-monooxygenase converting lupeol to betulin, betulin dehydrogenase catalyzing the formation of betulinic aldehyde from betulin and betulinc aldehyde 28-monooxygenase which finally transforms betulinic aldehyde to betulinate. CYP716A15 was highly expressed in stem and fruit skin, especially at the young and intermediate stages.

Genes (1): CYP716A12

Identifier: PWY-7067
Pathway class: Triterpenoid Biosynthesis
Linked pathways: lupeol -> lupeol biosynthesis
Expected taxonomic range: Spermatophyta
References: PMID 18835348, 14733500, 19520182, 20075711, 15802021, 22039103, 18779566, 22128119

Summary:
Betulinate is a hydroxyl pentacyclic triterpenoic acid that occurs naturally in many plants. As many other triterpenoids betulinate (betulinic acid) has been reported to exhibit a variety of pharmacological effects such as cytotoxic activity [PMID 18835348], activation of insulin secretion in pancreatic β-cells [PMID 14733500], anti-human immunodeficiency virus (HIV) activities [PMID 19520182] and antitumor activity [PMID 20075711] by inducing apoptosis in tumor cells [PMID 15802021]. The cyclization of 2,3-oxidosqualene to form lupeol in this pathway is catalyzed by a oxidosqualene cyclase (lupeol synthase) (see lupeol biosynthesis). A microsomal cytochrome P450-dependent oxidase (CYP716A12) catalyzes a series of oxidation reactions at C-28 of the lupeol backbone which results in the formation of betulinate through the intermediates betulin and probably betulinic aldehyde. The multifunctional lupeol 28-oxidase (CYP716A12) was not only able to carry out the three sequential oxidation steps from lupeol towards betulinate but was also found to catalyze the three-step-oxidation of both α-amyrin to form ursolate (acting as α-amyrin 28-oxidase, see ursolate biosynthesis) and β-amyrin to biosynthesize oleanolate (acting as β-amyrin 28-oxidase, see oleanolate biosynthesis) [PMID 22039103]. Besides the multifunctional Medicago lupeol 28-oxidase another cytochrome P450-dependent oxidase (CYP716A15) has been identified in Vitis vinifera through coexpression analysis and shown to catalyze the same series of oxidations on C-28 of the lupeol core structure to form betulinate [PMID 22039103]. Such multifunctional cytochrome P450's functionalizing substrate backbones with a series of oxidative steps have also been reported in the formation of another triterpenoid, i.e. glycyrrhetinate (see glycyrrhetinate biosynthesis) where β-amyrin 11-oxidase (CYP88D6) and 11-oxo-β-amyrin 30-oxidase (CYP72A154) have been shown to carry out a sequential two (on C-11) and three-step substrate oxidation (on C-30), respectively [PMID 18779566] [PMID 22128119].
